The Epithelial Chloride Channel (E-ClC) Family (TC 1.A.13)

Transporter Classification Database family. Class 1: Channels/Pores; subclass 1.A: α-Type Channels.

Mammals have multiple isoforms (at least 6 different gene products plus splice variants (Evans et al., 2004)) of epithelial chloride channel proteins. The first member of this family to be characterized was a respiratory epithelium, Ca2+-regulated, chloride channel protein isolated from bovine tracheal apical membranes. It was biochemically characterized as a 140 kDa complex. The purified complex when reconstituted in a planar lipid bilayer behaved as an anion-selective channel. It was regulated by Ca2+ via a calmodulin kinase II-dependent mechanism. When the cRNA was injected into Xenopus oocytes, an outward rectifying, DIDS-sensitive anion conductance was measured. A related gene, Lu-ECAM, was cloned from the bovine aortic endothelial cell line, BAEC. It is expressed in the lung and spleen but not in the trachea. Homologues are found in several mammals, and at least four paralogues (hCaCC-1-4) are present in humans, each with different tissue distributions.

The bovine EClC protein has 903 amino acids and four putative TMSs at residue positions 7-27, 331-351, 617-337 and 883-903. Distant (partial) homologues may be present in plants, ciliates and bacteria, Synechocystis (Sll0103; 420 aas) and E. coli (YfbK; 575 aas), so at least some domains within E-ClC family proteins have an ancient origin. E-ClC proteins show significant sequence similarity with CCA-α2δ family members (8.A.18).

Gibson et al. (2005) have shown that the human calcium-activated chloride channel, hCLCA1, is a secreted, non-integral membrane protein, and therefore suggest that this protein and its homologues are not ion channels at all. They also point out that the protein may not be sufficiently hydrophobic to insert into the membrane. Moreover, the proteins in subfamily 1.A.13.2 do not have α-TMSs, but hydrophilic domains in these proteins show sequence similarity to hydrophilic regions in proteins of family 8.A.18. The proteins without α-TMSs may not be channels. Thus, while some members of the E-ClC family appear to be able to form anion channels, others may not have this capacity.

The generalized reaction catalyzed by EClC family members is:

Cl- (in) Cl- (out)